GPX5 (Homo sapiens): relations recorded in HumanCyc
Pathway Commons derived these pairs by rule from the database's reactions. Any PMIDs belong to those reactions, and may not test the pair.

GPX5 catalyses a step that follows the step catalysed by ACOX1 [PMID 17458872]; ACOX2 [PMID 8387517]; ACOX3; AOC1 [PMID 3619451, 3693360, 8144586, 9639555, 18936159, 19219623 and 1 more]; AOC2 [PMID 3619451, 3693360, 9639555, 17400359, 18936159, 19219623 and 1 more]; AOC3 [PMID 3619451, 3693360, 8920635, 9639555, 9653080, 17400359 and 3 more]; AOX1 [PMID 43154, 11050152, 14709625]; BZW1; CYBB; DAO [PMID 16616139]; DUOX1 [PMID 3619451, 3693360, 9639555, 11514595, 15972824, 18936159 and 1 more]; DUOX2 [PMID 3619451, 3693360, 9639555, 11514595, 15972824, 18936159 and 1 more]; ERO1A [PMID 11707280]; ERO1B [PMID 11707280]; ESD [PMID 4436331]; ETHE1 [PMID 19136963, 23144459]; GFER; GSS [PMID 7646467]; HAGH; HAO1; HAO2; IL4I1 [PMID 3619451, 3693360, 9639555, 17356132, 18936159, 19219623]; LOX [PMID 41816, 3619451, 3693360, 5246001, 9639555, 18936159 and 1 more]; LOXL1 [PMID 41816, 3619451, 3693360, 5246001, 9639555, 18936159 and 1 more]; LOXL2 [PMID 41816, 3619451, 3693360, 5246001, 9639555, 18936159 and 1 more].
GPX5 catalyses a step that follows the step catalysed by LOXL3 [PMID 41816, 3619451, 3693360, 5246001, 9639555, 18936159 and 2 more]; LOXL4 [PMID 41816, 3619451, 3693360, 5246001, 9639555, 18936159 and 1 more]; MAOA [PMID 3996536, 4156831, 11134050, 11812236]; MAOB [PMID 3996536, 4156831, 11134050, 16402116]; N6AMT1 [PMID 21193388]; NOX1; NOX3; NOX4; NOX5; PAOX; PCYOX1; PIPOX [PMID 10642506, 10772957]; PNPO [PMID 12824491]; PPOX [PMID 8771201]; QSOX1; QSOX2; RNLS [PMID 3619451, 3693360, 9639555, 18936159, 19219623, 21699903 and 1 more]; SMOX [PMID 12141946, 12727196]; SUOX [PMID 956383]; TRMT112 [PMID 21193388]; TST [PMID 25225291]; XDH [PMID 6094556].